A compound

## Properties
  Formula: C3H3N
  Exact mass: 53.0265
  Mol weight: 53.06

## Reactions
  this compound + 2 H2O <=> Acrylic acid + Ammonia (R05358, EC 3.5.5.7)
  Acrylamide <=> this compound + H2O (R05379, EC 4.2.1.84)

## Pathways
  Styrene degradation (map00643)
  Microbial metabolism in diverse environments (map01120)

## Classification
  Pesticides > Obsolete pesticides > Others > Fumigants

This compound is Acrylonitrile.
KEGG compound C01998
Also called: Propenenitrile; Vinyl cyanide

## Cross-references
  CAS: 107-13-1
  PubChem: 5095
  ChEBI: 28217
  PDB-CCD: 6AC[PDBj]
  J-GLOBAL: J4.055J
